N-(2-methyl-3-hydroxyphenyl)-5,8,11,14-eicosatetraenamide
Saimiri sciureus, Comparative Toxicogenomics Database, MeSH C462953

Effects on cell and tissue processes:
- [[N-(2-methyl-3-hydroxyphenyl)-5,8,11,14-eicosatetraenamide results in decreased neurotransmitter reuptake] which results in decreased uptake of and results in increased susceptibility to anandamide] which results in increased chemosensory behavior (PMID 26803499)
- N-(2-methyl-3-hydroxyphenyl)-5,8,11,14-eicosatetraenamide results in decreased neurotransmitter reuptake (PMID 26803499)
- [N-(2-methyl-3-hydroxyphenyl)-5,8,11,14-eicosatetraenamide results in decreased neurotransmitter reuptake] which results in decreased uptake of and results in increased susceptibility to anandamide (PMID 26803499)
